Curated chemical-gene interactions, Comparative Toxicogenomics Database
Organism: Mus musculus

The compound results in decreased expression of mRNA:
- Abcg1, Cd5l, Fasn, Srebf1 (PMID 31011801)

Effects on cell and tissue processes:
- the compound results in increased cell division, in Macrophages, Cell Line (PMID 31011801)
- the compound results in increased cell division, in Adipose Tissue, Macrophages (PMID 31011801)
- the compound results in increased cell population proliferation, in Stromal Cells (PMID 31011801)
- [the compound affects mitotic cell cycle] which results in increased G2/M transition of mitotic cell cycle, in Macrophages, Cell Line (PMID 31011801)
- [the compound affects mitotic cell cycle] which results in increased G2/M transition of mitotic cell cycle, in Adipose Tissue, Macrophages (PMID 31011801)
- the compound affects mitotic cell cycle, in Macrophages, Cell Line (PMID 31011801)
- the compound affects mitotic cell cycle, in Adipose Tissue, Macrophages (PMID 31011801)

Compound: SR9238 (MeSH C000593811)
